SLC47A1 inhibitor
KEGG drug group DG02864

Class
* Transporter inhibitor

Members
* Dolutegravir
* D10066  Dolutegravir (USAN)
* D10113  Dolutegravir sodium (JAN/USAN)  <JP/US>
* D10600  Dolutegravir, abacavir and lamivudine  <JP/US>
* D11282  Dolutegravir sodium and rilpivirine hydrochloride  <JP/US>
* Tazemetostat
* D11444  Tazemetostat (USAN/INN)
* D11485  Tazemetostat hydrobromide (JAN/USAN)  <JP/US>
* Isavuconazonium
* D10644  Isavuconazonium (USAN)
* D10643  Isavuconazonium sulfate (JAN/USAN)  <JP/US>
* D11920  Pimitespib (JAN)  <JP>
